MNXR133059: aminobutyraldehyde dehydrogenase

Reaction: NADH + (R)-glycerate + 2 H(+) = glyceraldehyde + NAD(+) + H2O
Mass and charge balanced.
Compounds:
- NADH (MNXM10; chebi:57945), C21H27N7O14P2, charge -2, SMILES NC(=O)C1=CN([C@@H]2O[C@H](COP(=O)([O-])OP(=O)([O-])OC[C@H]3O[C@@H](N4C=NC5=C4N=CN=C5N)[C@H](O)[C@@H]3O)[C@@H](O)[C@H]2O)C=CC1
- (R)-glycerate (MNXM1136254; chebi:16659), C3H5O4, charge -1, SMILES O=C([O-])[C@H](O)CO
- H(+) (MNXM1; mnx:PROTON), H, charge 1, SMILES [H+]
- glyceraldehyde (MNXM8672; chebi:5445), C3H6O3, charge 0, SMILES O=CC(O)CO
- NAD(+) (MNXM8; chebi:57540), C21H26N7O14P2, charge -1, SMILES NC(=O)C1=CC=C[N+]([C@@H]2O[C@H](COP(=O)([O-])OP(=O)([O-])OC[C@H]3O[C@@H](N4C=NC5=C4N=CN=C5N)[C@H](O)[C@@H]3O)[C@@H](O)[C@H]2O)=C1
- H2O (WATER; mnx:WATER), H2O, charge 0, SMILES [H]O[H]
EC numbers: 1.2.1.19 (aminobutyraldehyde dehydrogenase); 1.2.1.3 (aldehyde dehydrogenase (NAD(+))); 1.2.1.5 (aldehyde dehydrogenase [NAD(P)(+)])

The same reaction in each source database:
- SABIO-RK 6925: NAD+ + H2O + Glyceraldehyde = NADH + H+ + Glycerate
